MNXR134618: carvone reductase

Reaction: (1R,4S)-isodihydrocarvone (MNXM1159) = (R)-carvone (MNXM1370994)
Not balanced or not checked.
EC numbers: 1.3.99.25 (carvone reductase)

The same reaction in each source database:
- ModelSEED rxn04239 (carvone reductase; Carvone reductase; R06372): 2 H+ + Carvol = (1R,4S)-Iso-dihydrocarvone
